Organism: Homo sapiens
Type: enzyme
EC: 3.4.17.1
Location: Cytoplasmic vesicle; secretory vesicle
General function: Involved in metallocarboxypeptidase activity
Specific function: Release of a C-terminal amino acid, but little or no action with -Asp, -Glu, -Arg, -Lys or -Pro
Domains: Peptidase_M14 (PF00246), Propep_M14 (PF02244)

Associated metabolites:
Zinc

Gene Ontology:
Function: ion binding; peptidase activity; peptidase activity, acting on l-amino acid peptides; exopeptidase activity; metallocarboxypeptidase activity; carboxypeptidase activity; cation binding; zinc ion binding; transition metal ion binding; hydrolase activity; catalytic activity; binding; metal ion binding
Process: metabolic process; macromolecule metabolic process; protein metabolic process; proteolysis

References:
PMID 15489334, PMID 16641997, PMID 2594780, PMID 1729276, PMID 1629626, PMID 2708524

Protein: Mast cell carboxypeptidase A (gene CPA3, UniProt P15088, HMDBP10012, locus 3q21-q25); also called Carboxypeptidase A3, MC-CPA